MNXR179567: RXN1F-163

Reaction: 2-oxoglutarate + O2 + gibberellin A15 = CO2 + succinate + gibberellin A24
Not balanced or not checked.
Compounds:
- 2-oxoglutarate (MNXM1368744; chebi:16810), C5H4O5, charge -2, SMILES O=C([O-])CCC(=O)C(=O)[O-]
- O2 (MNXM735438; chebi:15379), O2, charge 0, SMILES O=O
- gibberellin A15 (MNXM739776; chebi:143956), C20H26O5, charge -2, SMILES C=C1C[C@]23C[C@H]1CC[C@H]2[C@]1(CO)CCC[C@@](C)(C(=O)[O-])[C@H]1[C@@H]3C(=O)[O-]
- CO2 (MNXM13; chebi:16526), CO2, charge 0, SMILES O=C=O
- succinate (MNXM25; chebi:30031), C4H4O4, charge -2, SMILES O=C([O-])CCC(=O)[O-]
- gibberellin A24 (MNXM733709; chebi:143957), C20H24O5, charge -2, SMILES C=C1C[C@]23C[C@H]1CC[C@H]2[C@]1(C=O)CCC[C@@](C)(C(=O)[O-])[C@H]1[C@@H]3C(=O)[O-]

The same reaction in each source database:
- ModelSEED rxn31001 (RXN1F-163; reac_1187): O2 + 2-Oxoglutarate + Gibberellin A15 open lactone = CO2 + Succinate + H+ + Gibberellin A24
